Drug: Darotropium bromide (USAN/INN)
KEGG drug D09402

## Properties
Formula: C24H29N2. Br
Exact mass: 424.1514
Mol weight: 425.40

## Efficacy
Bronchodilator, Muscarinic acetylcholine receptor antagonist

## Pathways of the targets
Calcium signaling pathway (hsa04020)
Neuroactive ligand-receptor interaction (hsa04080)
Cholinergic synapse (hsa04725)

## Class
Neuropsychiatric agent
DG01491  Muscarinic cholinergic receptor antagonist

## Classification
Drug groups > Neuropsychiatric agent > DG01491  Muscarinic cholinergic receptor antagonist
Target-based classification of drugs > G Protein-coupled receptors > Rhodopsin family > Acetylcholine (muscarinic) > CHRM

## Comment
long-acting muscarinic acetylcholine antagonist (LAMA)
Atropine derivative
Treatment of COPD

## Cross-references
CAS: 850607-58-8
PubChem: 96026082
LigandBox: D09402
